Organism: Plasmodium falciparum 3D7
Source: Malaria Parasite Metabolic Pathways (MPMP)

Proteins in the map:
- chaperone protein dnaj; heat shock protein 40: PF3D7_0409400
- DnaJ protein, putative: PF3D7_0713200
- HSP70: PF3D7_0708800 (PfHsp70-z); PF3D7_0818900 (PfHsp70-1); PF3D7_0831700 (PfHsp70-x); PF3D7_0917900 (PfHsp70-2); PF3D7_1134000 (PfHsp70-3); PF3D7_1344200 (PfHsp70-y)
- J-domain: PF3D7_0201700 (DnaJ protein, putative); PF3D7_0220100 (DnaJ protein, putative); PF3D7_0220400 (DnaJ protein, putative, pseudogene; MEC domain-containing protein); PF3D7_0502800 (DnaJ protein, putative); PF3D7_0523400 (DnaJ protein, putative); PF3D7_0620700 (DnaJ protein, putative); PF3D7_0629200 (DnaJ protein, putative); PF3D7_0806500 (DnaJ protein, putative); PF3D7_0823800 (DnaJ protein, putative); PF3D7_0831200 (DnaJ protein, putative); PF3D7_0919100 (DnaJ protein, putative); PF3D7_1002800 (DnaJ protein, putative); PF3D7_1005600 (DnaJ protein, putative); PF3D7_1038800 (RESA-like protein with PHIST and DnaJ domains? MEC domain-containing protein); PF3D7_1039100 (DnaJ protein, putative, pseudogene? MEC domain-containing protein); PF3D7_1102200 (erythrocyte cytoskeleton-interacting j protein); PF3D7_1126300 (DnaJ protein, putative); PF3D7_1136800 (DnaJ protein, putative); PF3D7_1143200 (DnaJ protein, putative); PF3D7_1149600 (DnaJ protein, putative); PF3D7_1201100 (RESA-like protein with PHIST and DnaJ domains; MEC domain-containing protein); PF3D7_1211400 (heat shock protein DNAJ homologue Pfj4); PF3D7_1307200 (DnaJ protein, putative); PF3D7_1330300 (DnaJ protein, putative); PF3D7_1356700 (DnaJ protein, putative); PF3D7_1401100 (DnaJ protein, putative); PF3D7_1413900 (DnaJ protein, putative); PF3D7_1422300 (DnaJ protein, putative); PF3D7_1473200 (DnaJ protein, putative)
- NEF: PF3D7_0508500 (nd6 protein, putative); PF3D7_1442900 (sec7 domain-containing protein arfgef, putative)

This is the pathway Hsp70 machinery interacts with J-domains

Category: Biochemistry > Post-translational - Chaperones and protein structure modifications
